# enhancer of mRNA-decapping protein 1/2
KEGG ortholog K18759
Symbol: EDC1_2

[Functional classification]
KEGG Orthology (KO) > Brite Hierarchies > Protein families: genetic information processing > Messenger RNA biogenesis
Messenger RNA biogenesis > Eukaryotic type > mRNA surveillance and transport factors > mRNA cycle factors > P-body specific factors
Messenger RNA biogenesis > Eukaryotic type > mRNA degradation factors > 5'-3' decay > Decapping complex

[Genes in model organisms]
Saccharomyces cerevisiae (budding yeast): EDC2, EDC1

[References]
Dunckley T et al. Two related proteins, Edc1p and Edc2p, stimulate mRNA decapping in Saccharomyces cerevisiae. Genetics 157:27-37 (2001)
